Ligand: Pcdhga3
Organism: Mus musculus

Receptors in cell-cell communication lists:
1. Pcdhga3: listed by CellChatDB v2, ConnectomeDB2025; PCDH signalling; cell-cell contact; PMID 35253643, 32694982, 20679223, 25171406, 27068704